SUV39H2: pathway-derived functional interactions
Reactome functional interaction network. Organism: Homo sapiens.

SUV39H2 is acted on by [activation] ATF7IP, SETDB1.